N-acetylsphingosine
Mus musculus, Comparative Toxicogenomics Database, MeSH C064769

N-acetylsphingosine results in increased expression of mRNA:
- Clk1, Il16, Klf6, Rhob, Tgif1, Txnip (PMID 18270325)

N-acetylsphingosine results in decreased expression of mRNA:
- Cldn4, Ocln, Tjp1 (PMID 28052715)
- Hmox1, Id2 (PMID 18270325)

N-acetylsphingosine results in decreased expression of protein:
- Cldn4, Ocln, Tjp1 (PMID 28052715)

N-acetylsphingosine results in increased activity of protein:
- Casp3 (PMID 10919278)

N-acetylsphingosine results in increased expression of protein:
- Txnip (PMID 18270325)

Interactions in context:
- N-acetylsphingosine results in decreased phosphorylation of and results in decreased activity of KDR protein (PMID 15313899)
- N-acetylsphingosine results in increased phosphorylation of and results in increased activity of MAPK9 protein (PMID 18270325)
- PINK1 protein results in decreased susceptibility to N-acetylsphingosine (PMID 24792327)
- N-acetylsphingosine results in decreased expression of and results in decreased secretion of VEGFA protein (PMID 15313899)

Effects on cell and tissue processes:
- N-acetylsphingosine results in increased apoptotic DNA fragmentation, in Neurons, Cell Line (PMID 11574545)
- [ST8SIA1 protein affects the abundance of Gangliosides] inhibits the reaction [N-acetylsphingosine results in increased apoptotic DNA fragmentation], in Neurons, Cell Line (PMID 11574545)
- N-acetylsphingosine results in increased apoptotic process, in Hybridomas (PMID 18270325)
- N-acetylsphingosine results in increased apoptotic process, in Neurons, Cell Line (PMID 11574545)
- [ST8SIA1 protein affects the abundance of Gangliosides] inhibits the reaction [N-acetylsphingosine results in increased apoptotic process], in Neurons, Cell Line (PMID 11574545)
- N-acetylsphingosine results in increased negative regulation of cell growth, in Epithelial Cells (PMID 28052715)
- N-acetylsphingosine results in increased regulation of transepithelial transport, in Epithelial Cells (PMID 28052715)
